Homoarginine
Mus musculus, Comparative Toxicogenomics Database, MeSH D006709

Effects on cell and tissue processes:
- [Glucose affects amino acid metabolic process] which results in decreased abundance of Homoarginine, in Islets of Langerhans (PMID 40638403)
- [[Glucose co-treated with imeglimin] affects amino acid metabolic process] which results in increased abundance of Homoarginine, in Islets of Langerhans (PMID 40638403)
- [Glyphosate affects amino acid metabolic process] which results in increased abundance of Homoarginine, in Testis (PMID 37087751)
